IL-1Beta-induced upregulation of RGS4 expression in colonic SMCs via canonical IKK2/IKBA/NFKB signaling is differentially modulated by the MAPK and PI3K/Akt/GSK3B pathways
Upregulation of RGS4 expression by IL-1β in colonic smooth muscle is enhanced by ERK1/2 and p38 MAPK and inhibited by the PI3K/Akt/GSK3β pathway. Wenhui Hu, et al. Am J Physiol Cell Physiol. 2009 Jun;296(6):C1310-C1320. PMC2692422, F7

IL-1β-induced upregulation of RGS4 expression in colonic SMCs via canonical IKK2/IκB-α/NF-κB signaling is differentially modulated by the MAPK and PI3K/Akt/GSK3β pathways. IL-1β induces NF-κB activation involving the phosphorylation of IKK2, degradation of IκB-α, and nuclear translocation of p65/p50, leading to the upregulation of RGS4 mRNA expression. IL-1β also activates MAPK and PI3K. ERK1/2 and p38 MAPK enhance, whereas PI3K inhibits, IL-1β-induced RGS4 upregulation. The effect of ERK1/2 is exerted on the canonical IKK2/IκBα/p65 pathway of NF-κB activation, and p38 MAPK may target at the chromatin level. PI3K attenuates NF-κB activation at the level of IKK2 by inactivating GSK3β by increasing the phosphorylation of GSK3β via Akt.

Candidate Homo sapiens genes, from OCR of the figure and alias matching: IL1B, GSK3B, RGS4
